# SLC9A8
Type: protein
Organism: Homo sapiens
Identifier: Q9Y2E8
Protein name: Sodium/hydrogen exchanger 8

Targets:
- SLC9A8 up-regulates the quantity of sodium(1+) (chemical) by relocalization. PMID 31507243
- SLC9A8 down-regulates the quantity of hydron (chemical) by relocalization. PMID 31507243